Reaction: 2-dehydro-3-deoxy-L-fuconate + H2O = L-fuconate
Mass and charge balanced.

The same reaction in each source database:
- KEGG: L-Fuconate <=> 2-Dehydro-3-deoxy-L-fuconate + H2O
- MetaCyc: L-fuconate => 2-dehydro-3-deoxy-L-fuconate + H2O
- Rhea: L-fuconate = 2-dehydro-3-deoxy-L-fuconate + H2O
- SABIO-RK: L-Fuconate = H2O + 2-Dehydro-3-deoxy-L-fuconate
- ModelSEED: L-Fuconate = H2O + 2-Dehydro-3-deoxy-L-fuconate
- VMH: L-Fuconate => Water + 2-Dehydro-3-deoxy-L-fuconate

Names: L-fuconate hydro-lyase; L-fuconate hydro-lyase (2-dehydro-3-deoxy-L-fuconate-forming); L-FUCONATE-HYDRATASE-RXN.c; L-fuconate dehydratase
EC numbers: 4.2.1.68 (L-fuconate dehydratase)
Source identifiers: KEGG R03688, MetaCyc L-FUCONATE-HYDRATASE-RXN, Rhea 22772, SABIO-RK 3452, ModelSEED rxn20004, VMH FCNHL
MetaNetX MNXR148300
